Nebivolol and valsartan
KEGG drug D11388
Also called: Byvalson (TN)

[Properties]
* Component: (Nebivolol hydrochloride | Nebivolol), Valsartan

[Efficacy]
* Antihypertensive

[Diseases]
* Hypertension

[Class]
* Cardiovascular agent
* DG01925  Renin-angiotensin system inhibitor
* DG03231  Antihypertensive

[Classification]
* Anatomical Therapeutic Chemical (ATC) classification > C CARDIOVASCULAR SYSTEM > C09 AGENTS ACTING ON THE RENIN-ANGIOTENSIN SYSTEM > C09D ANGIOTENSIN II RECEPTOR BLOCKERS (ARBs), COMBINATIONS > C09DX Angiotensin II receptor blockers (ARBs), other combinations > C09DX05 Valsartan and nebivolol
* Drug groups > Cardiovascular agent > DG01925  Renin-angiotensin system inhibitor
* Drug groups > Cardiovascular agent > DG03231  Antihypertensive

[Comment]
* ATC code: C09DX05

[Cross-references]
* PubChem: 384585366
